Regulation of HIF-1A by the MAPK pathway
Hypoxia-Inducible Factor in Thyroid Carcinoma. Natalie Burrows, et al. J Thyroid Res. 2011;2011:762905. PMC3134378, Figure 2

Regulation of HIF-1α by the MAPK pathway. Stimulation of receptor tyrosine kinases (RTKs) by growth factors, or activating mutations in the RAS family of GTPases, such as KRAS, results in activation of a range of MAPK-signalling proteins. Activation of ERK1/2 by MEK1/2 increases HIF-1 signalling (a) by phosphorylating and promoting the interaction of the coactivator p300 with HIF-1α and (b) by phosphorylating and activating the translational regulatory protein p70S6K and by phosphorylating and disrupting the repressive interaction of 4E-BP1 with eIF-4E. Activation of these translational machinery proteins leads to increased protein synthesis of HIF-1α. Activation of MAPKs (p38/p38γ) leads to the direct phosphorylation and activation of HIF-1α. Additionally, under hypoxia, activation of the small GTPase Rac1 leads to a Rac1 dependent increase in HIF-1α activity via Rac-1 induced activation of p38 MAPK. Genetic mutations in members of the MAPK signalling pathway such as those in BRAF (BRAFV600E) lead to hyperactive MEK/ERK signalling and enhanced HIF-1α activity.

Automatic matches of the figure's words to Homo sapiens gene names (unchecked): RAC1, KRAS, BRAF, CA9
